Relations of Homo sapiens DLK2 in Comparative Toxicogenomics Database, through Pathway Commons
Gene-to-gene relations here were derived automatically, often by joining two papers through a shared chemical. They need not mean that one gene acts on the other.

DLK2 has its expression controlled by TGFB1 [PMID 30165855].
DLK2 is affected by (-)-epigallocatechin 3-gallate [PMID 22079256]; 17beta-estradiol [PMID 30165855]; 2,3,7,8-tetrachlorodibenzodioxine [PMID 20106945, 21632981, 33387578]; Resveratrol [PMID 23557933]; aflatoxin B1 [PMID 22100608]; amiodarone [PMID 19774075]; benzo[a]pyrene [PMID 27901495, 32234424]; calcitriol [PMID 16002434]; carbamazepine [PMID 25979313]; decabromodiphenyl ether [PMID 24834073]; disodium selenite [PMID 18175754]; potassium chromate [PMID 22079256]; sulforaphane [PMID 31838189]; sunitinib [PMID 31533062]; valproic acid [PMID 29154799].